MNXR166420: reaction in the MetaNetX namespace

Reaction: reduced [NADPH--hemoprotein reductase] + L-trihomomethionine + O2 = oxidized [NADPH--hemoprotein reductase] + N-hydroxy-L-trihomomethionine + H2O
Not balanced or not checked.
Compounds:
- reduced [NADPH--hemoprotein reductase] (MNXM1090405; rheaG:11964)
- L-trihomomethionine (MNXM730749; chebi:134633), C8H17NO2S, charge 0, SMILES CSCCCCC[C@H]([NH3+])C(=O)[O-]
- O2 (MNXM735438; chebi:15379), O2, charge 0, SMILES O=O
- oxidized [NADPH--hemoprotein reductase] (MNXM1090406; rheaG:11965)
- N-hydroxy-L-trihomomethionine (MNXM736769; chebi:134666), C8H16NO3S, charge -1, SMILES CSCCCCC[C@H](NO)C(=O)[O-]
- H2O (WATER; mnx:WATER), H2O, charge 0, SMILES [H]O[H]

The same reaction in each source database:
- Rhea 25711: L-trihomomethionine + reduced [NADPH--hemoprotein reductase] + O2 = N-hydroxy-L-trihomomethionine + oxidized [NADPH--hemoprotein reductase] + H2O + 2 H(+)
